A KEGG ortholog group

Diseases:
* Spermatogenic failure (H01282)

Functional classification:
* KEGG Orthology (KO) > Brite Hierarchies > Protein families: genetic information processing > Chromosome and associated proteins
* KEGG Orthology (KO) > Brite Hierarchies > Protein families: signaling and cellular processes > Cilium and associated proteins
* Chromosome and associated proteins > Eukaryotic type > Meiosis-specific proteins > Synaptonemal complex
* Cilium and associated proteins > Motile cilia and associated proteins > Sperm associated proteins

Name of this ortholog: testis-expressed protein 11
KEGG ortholog K24574
Symbol: TEX11

Genes in model organisms:
* Homo sapiens (human): TEX11
* Mus musculus (house mouse): Tex11
* Rattus norvegicus (rat): Tex11
* Danio rerio (zebrafish): tex11

Cross-references:
* GO: 0000795

References:
* Wang PJ et al. An abundance of X-linked genes expressed in spermatogonia. Nat Genet 27:422-6 (2001) PMID:11279525
